Candidate Homo sapiens genes, from OCR of the figure and alias matching: TKT, RPE, MAOA

Caption: Metabolic pathway leading to generation and detoxification of MG. Abbreviations: D-Rib, d-ribose; D-Rib-5-P, d-ribose 5-phosphate; D-Ru-5-P, d-ribulose 5-phosphate; D-Xu-5-P, d-xylulose 5-phosphate; F-6-P, fructose 6-phosphate; FDP, fructose diphosphate; G-3-P, glyceraldehyde 3-phosphate; DHAP, dihydroxyacetone phosphate; rpi, the ribose 5-phosphate isomerase gene; rpe, the ribulose 5-phosphate 3-epimerase gene; tkt, the transketolase gene; tal, the transaldolase gene; mgsA, the MG synthase A gene; maoA, the monoamine oxidase A gene; gloI,II, the glyoxalase I,II gene; GSH, glutathione.
Paper: Ribose Utilization with an Excess of Mutarotase Causes Cell Death Due to Accumulation of Methylglyoxal. Insook Kim, et al. J Bacteriol. 2004 Nov;186(21):7229-7235. PMC523224, F6
Pathway figure: Metabolic pathway leading to generation and detoxification of MG
